cyanide detoxification II

Organisms with evidence: Microdochium sorghi, Paracoccidioides brasiliensis
Source: MetaCyc
The source copy stores no step order; order and directions below are inferred from shared metabolites.

Identifier: PWY-7142
Pathway class: Cyanide Detoxification
Expected taxonomic range: Fungi
Key reactions: cyanide hydratase

Steps:
1. hydrogen cyanide + H2O => formamide (EC 4.2.1.66; CYANIDE-HYDRATASE-RXN)
   enzyme: cyanide hydratase [Microdochium sorghi], encoded by CHT (P32964)
   enzyme: cyanide hydratase, gene not recorded
2. formamide + H2O => formate + ammonium (EC 3.5.1.49; FORMAMIDASE-RXN)
   enzyme: formamidase [Paracoccidioides brasiliensis], encoded by FMD (Q8J0S3)

Genes (2): CHT, FMD
